Pathway: protoporphyrin-IX biosynthesis
Organism: Clostridioides difficile (strain 630) (Peptoclostridium difficile)

Class: Porphyrin-containing compound metabolism

Sub-pathway: coproporphyrinogen-III from 5-aminolevulinate
Step 2 of 4: Porphobilinogen deaminase, gene hemC (CD630_34210), UniProt Q180R9, EC 2.5.1.61
  4 porphobilinogen + H2O = hydroxymethylbilane + 4 NH4(+) [RHEA:13185]
  Cofactors: dipyrromethane
  Evidence for the pathway: by sequence model
